RHEA:57648: trichosetin + S-adenosyl-L-methionine = equisetin + S-adenosyl-L-homocysteine + H(+)

Left side:
- trichosetin [trichosetin(1−)]: CHEBI:142061; formula C21H28NO4, charge -1; SMILES C/C=C/[C@@H]1C=C[C@@H]2C[C@H](C)CC[C@H]2[C@]1(C)/C([O-])=C1/C(=O)N[C@@H](CO)C1=O
- S-adenosyl-L-methionine [S-adenosyl-L-methionine zwitterion]: CHEBI:59789; formula C15H23N6O5S, charge 1; SMILES C[S+](CC[C@H]([NH3+])C(=O)[O-])C[C@H]1O[C@@H](n2cnc3c(N)ncnc32)[C@H](O)[C@@H]1O
Right side:
- equisetin [equisetin(1−)]: CHEBI:142060; formula C22H30NO4, charge -1; SMILES C/C=C/[C@@H]1C=C[C@@H]2C[C@H](C)CC[C@H]2[C@]1(C)/C([O-])=C1\C(=O)[C@H](CO)N(C)C1=O
- S-adenosyl-L-homocysteine [S-adenosyl-L-homocysteine zwitterion]: CHEBI:57856; formula C14H20N6O5S, charge 0; SMILES Nc1ncnc2c1ncn2[C@@H]1O[C@H](CSCC[C@H]([NH3+])C(=O)[O-])[C@@H](O)[C@H]1O
- H(+) [hydron]: CHEBI:15378; formula H, charge 1; SMILES [H+]
Reaction SMILES (left to right): [H][C@@]12CC[C@@H](C)C[C@@]1([H])C=C[C@@]([H])(/C=C/C)[C@@]2(C)/C([O-])=C1/C(=O)N[C@@H](CO)C1=O.C[S+](CC[C@H]([NH3+])C(=O)[O-])C[C@H]1O[C@@H](N2C=NC3=C2N=CN=C3N)[C@H](O)[C@@H]1O>>[H][C@@]12CC[C@@H](C)C[C@@]1([H])C=C[C@@]([H])(/C=C/C)[C@@]2(C)/C([O-])=C1\C(=O)[C@H](CO)N(C)C1=O.NC1=NC=NC2=C1N=CN2[C@@H]1O[C@H](CSCC[C@H]([NH3+])C(=O)[O-])[C@@H](O)[C@H]1O.[H+]
Status: approved, chemically balanced.
Cross-references: MetaCyc RXN-16694

Enzymes curated in Swiss-Prot (1 proteins, 1 organisms):
- Fusarium heterosporum: eqxD, Methyltransferase eqxD (S4W780; physiological direction left-to-right; curator inference; PMID:23614392)

Literature: PMID:28379186, PMID:23614392
